BioModels BIOMD0000000974: Carcione2020 - Deterministic SEIR simulation of a COVID-19 outbreak

Organism: Severe acute respiratory syndrome coronavirus 2; Homo sapiens
Publication: PMID 32574303
Annotated as: DOID:0080600

An epidemic disease caused by a new coronavirus has spread in Northern Italy with a strong contagion rate. We implement an SEIR model to compute the infected population and the number of casualties of this epidemic. The example may ideally regard the situation in the Italian Region of Lombardy, where the epidemic started on February 24, but by no means attempts to perform a rigorous case study in view of the lack of suitable data and the uncertainty of the different parameters, namely, the variation of the degree of home isolation and social distancing as a function of time, the initial number of exposed individuals and infected people, the incubation and infectious periods, and the fatality rate. First, we perform an analysis of the results of the model by varying the parameters and initial conditions (in order for the epidemic to start, there should be at least one exposed or one infectious human). Then, we consider the Lombardy case and calibrate the model with the number of dead individuals to date (May 5, 2020) and constrain the parameters on the basis of values reported in the literature. The peak occurs at day 37 (March 31) approximately, with a reproduction ratio R0 of 3 initially, 1.36 at day 22, and 0.8 after day 35, indicating different degrees of lockdown. The predicted death toll is approximately 15,600 casualties, with 2.7 million infected individuals at the end of the epidemic. The incubation period providing a better fit to the dead individuals is 4.25 days, and the infectious period is 4 days, with a fatality rate of 0.00144/day [values based on the reported (official) number of casualties]. The infection fatality rate (IFR) is 0.57%, and it is 2.37% if twice the reported number of casualties is assumed. However, these rates depend on the initial number of exposed individuals. If approximately nine times more individuals are exposed, there are three times more infected people at the end of the epidemic and IFR = 0.47%. If we relax these constraints and use a wider range of lower and upper bounds for the incubation and infectious periods, we observe that a higher incubation period (13 vs. 4.25 days) gives the same IFR (0.6 vs. 0.57%), but nine times more exposed individuals in the first case. Other choices of the set of parameters also provide a good fit to the data, but some of the results may not be realistic. Therefore, an accurate determination of the fatality rate and characteristics of the epidemic is subject to knowledge of the precise bounds of the parameters. Besides the specific example, the analysis proposed in this work shows how isolation measures, social distancing, and knowledge of the diffusion conditions help us to understand the dynamics of the epidemic. Hence, it is important to quantify the process to verify the effectiveness of the lockdown.

Compartments: City (size 1) NCIT:C25160

Species
- Susceptible: initial 9.98e+06; NCIT:C171133
- Exposed: initial 20000; NCIT:C171133
- Infected: initial 1; NCIT:C171133
- Recovered: initial 0; NCIT:C171133
- Deceased: initial 0; NCIT:C28554; NCIT:C168970
- Total_population: initial 1e+07

Reactions
1. Susceptible_to_Exposed: Susceptible => Exposed
   modifiers: Infected (raises the rate), Total_population (lowers the rate)
   rate = City * Rate_Law_for_reaction_1(beta, Susceptible, Infected, Total_population)
   NCIT:C171133
2. Exposed_to_Infected: Exposed => Infected
   rate = City * epsilon * Exposed
   NCIT:C128320, NCIT:C171133
3. Infected_to_Recovered: Infected => Recovered
   rate = City * gamma * Infected
   NCIT:C25746
4. Infected_to_Deceased: Infected => Deceased
   rate = City * alpha * Infected
   NCIT:C168970, NCIT:C28554

Rules and equations
- lambda = mu * Total_population

Functions
- Rate_Law_for_reaction_1(beta, S, I, N) = beta * S * I / N

Parameters
mu = 0.012048; beta = 0.833; epsilon = 0.33333; gamma = 0.125; alpha = 0.006

Initial assignments
- Susceptible = Total_population - Exposed - Infected